Pathway figure: Potential molecular pathways and targets mediating the proliferative response to the MF, as from the present and previously published data
Paper: Power Frequency Magnetic Fields Affect the p38 MAPK-Mediated Regulation of NB69 Cell Proliferation Implication of Free Radicals. María Antonia Martínez, et al. Int J Mol Sci. 2016 Apr;17(4):510. PMC4848966, F8
Candidate Homo sapiens genes, from OCR of the figure and alias matching: EGFR, MAPK14, MAPK3, MAPK1, CYBA, CYBB, DUOX1, DUOX2, NCF1, NCF2, NCF4, NOX1, NOX3, NOX4, NOX5, RAC1, AKT1, RAC2, RAC3, RHOG, CRK, AIMP2, GRAP2, AHSA1, POLDIP2, MAPK11, MAPK12, MAPK13, MAPK8, MAPK9, MAPK10, XK, NLRP1

Caption: Schematic representation of potential molecular pathways and targets mediating the proliferative response to the MF, as from the present and previously published data. Proliferation would be induced through two different pathways: a FR-dependent one, mediated by early, transient activation of p38 (1) and an FR-independent pathway, mediated by transient activation of ERK1/2 (2). A proliferative response would trigger only when both pathways are activated. JNK activation induced by the MF would not intervene in the MF-proliferative effect (3).
